Regulon: Rv2011c regulon
Species: Mycobacterium tuberculosis H37Rv
Database: Abasy Atlas
Regulator gene: hypothetical protein

Activated targets (2):
- PE34, PE family protein PE34: weak evidence
- Rv2011c, hypothetical protein: weak evidence

Repressed targets (25):
- Rv2525c, hypothetical protein: weak evidence
- pcp, pyrrolidone-carboxylate peptidase: weak evidence
- Rv3437, transmembrane protein: weak evidence
- mftB, mycofactocin system protein MftB: weak evidence
- cyp136, cytochrome P450 Cyp136: weak evidence
- Rv3099c, hypothetical protein: weak evidence
- glmS, glucosamine--fructose-6-phosphate aminotransferase: weak evidence
- Rv0774c, hypothetical protein: weak evidence
- rpfC, resuscitation-promoting factor RpfC: weak evidence
- pgsA3, CDP-diacylglycerol--glycerol-3-phosphate 3-phosphatidyltransferase: weak evidence
- mprA, two-component response regulator MrpA: weak evidence
- lppE, lipoprotein LppE: weak evidence
- Rv0472c, HTH-type transcriptional regulator: weak evidence
- Rv3035, hypothetical protein: weak evidence
- argA, L-glutamate alpha-N-acetyltranferase: weak evidence
- Rv3058c, TetR family transcriptional regulator: weak evidence
- glyA2, serine hydroxymethyltransferase: weak evidence
- Rv2012, hypothetical protein: weak evidence
- phoP, two component system response transcriptional positive regulator PhoP: weak evidence
- Rv0473, transmembrane protein: weak evidence
- nat, arylamine N-acetyltransferase: weak evidence
- Rv3076, hypothetical protein: weak evidence
- Rv3075c, hypothetical protein: weak evidence
- Rv1194c, hypothetical protein: weak evidence
- Rv0158, transcriptional regulator: weak evidence

Targets with no stated sign (78):
- Rv3638, transposase: weak evidence
- Rv3843c, transmembrane protein: weak evidence
- aspC, aspartate aminotransferase: weak evidence
- Rv3863, alanine-rich protein: weak evidence
- Rv3534c, 4-hydroxy-2-oxovalerate aldolase: weak evidence
- mutB, methylmalonyl-CoA mutase large subunit: weak evidence
- Rv0449c, hypothetical protein: weak evidence
- Rv2644c, hypothetical protein: weak evidence
- Rv3231c, hypothetical protein: weak evidence
- mftR, mycofactocin biosynthesis transcriptional regulator MftR: weak evidence
- Rv2956, hypothetical protein: weak evidence
- pknB, serine/threonine-protein kinase PknB: weak evidence
- Rv1883c, hypothetical protein: weak evidence
- celA2a: weak evidence
- rplO, 50S ribosomal protein L15: weak evidence
- nanT, sialic acid-transport integral membrane protein NanT: weak evidence
- coaX, type III pantothenate kinase: weak evidence
- murI, glutamate racemase: weak evidence
- secF, protein translocase subunit SecF: weak evidence
- folD, bifunctional methylenetetrahydrofolate dehydrogenase/methenyltetrahydrofolate cyclohydrolase: weak evidence
- Rv2390c, hypothetical protein: weak evidence
- Rv0998, acetyltransferase: weak evidence
- Rv0067c, transcriptional regulator: weak evidence
- Rv2205c, hypothetical protein: weak evidence
- rpoZ, DNA-directed RNA polymerase subunit omega: weak evidence
- Rv1637c, hypothetical protein: weak evidence
- ppe11, PPE family protein PPE11: weak evidence
- mshB, 1D-myo-inositol 2-acetamido-2-deoxy-alpha-D-glucopyranoside deacetylase: weak evidence
- Rv1888c: weak evidence
- Rv3566A, hypothetical protein: weak evidence
- vapC20, ribonuclease VapC20: weak evidence
- sugB, sugar ABC transporter permease SugB: weak evidence
- mce2F, Mce family protein Mce2F: weak evidence
- fadE36, acyl-CoA dehydrogenase FadE36: weak evidence
- Rv0178, Mce associated membrane protein: weak evidence
- kgtP: weak evidence
- rpsM, 30S ribosomal protein S13: weak evidence
- relJ, antitoxin RelJ: weak evidence
- fadD22, p-hydroxybenzoyl--AMP ligase: weak evidence
- Rv2347c, ESAT-6 like protein EsxP: weak evidence
- sppA, protease IV SppA: weak evidence
- mraY, phospho-N-acetylmuramoyl- pentappeptidetransferase: weak evidence
- lpqC, esterase lipoprotein LpqC: weak evidence
- esxB, ESAT-6-like protein EsxB: weak evidence
- espI, ESX-1 secretion-associated protein EspI: weak evidence
- Rv3747, hypothetical protein: weak evidence
- Rv0731c, S-adenosylmethionine-dependent methyltransferase: weak evidence
- esxN, ESAT-6 like protein EsxN: weak evidence
- rpmJ, 50S ribosomal protein L36: weak evidence
- Rv3311, hypothetical protein: weak evidence
- Rv3463, hypothetical protein: weak evidence
- vapB20, antitoxin VapB20: weak evidence
- Rv0071, maturase: weak evidence
- tsnR, 23S rRNA methyltransferase TsnR: weak evidence
- ppe61, PPE family protein PPE61: weak evidence
- Rv3034c, acetyltransferase: weak evidence
- vapB12, antitoxin VapB12: weak evidence
- Rv3360, hypothetical protein: weak evidence
- blaI, transcriptional repressor BlaI: weak evidence
- Rv0318c, integral membrane protein: weak evidence
- PE24, PE family protein PE24: weak evidence
- Rv2286c, hypothetical protein: weak evidence
- Rv2288, hypothetical protein: weak evidence
- secE, preprotein translocase SecE: weak evidence
- Rv3626c, hypothetical protein: weak evidence
- Rv0756c, hypothetical protein: weak evidence
- gyrA, DNA gyrase subunit A: weak evidence
- whiB4, transcriptional regulator WhiB4: weak evidence
- Rv1792, pseudo: weak evidence
- ppe59, PPE family protein PPE59: weak evidence
- ppe58, PPE family protein PPE58: weak evidence
- lat, L-lysine-epsilon aminotransferase: weak evidence
- wag31, cell wall synthesis protein Wag31: weak evidence
- secY, preprotein translocase SecY: weak evidence
- Rv3684, lyase: weak evidence
- fusA, elongation factor G: weak evidence
- Rv0316, muconolactone isomerase: weak evidence
- argG, argininosuccinate synthase: weak evidence
